HERC5
Organism: Homo sapiens
Identifier: Q9UII4
Protein name: E3 ISG15--protein ligase HERC5

Regulation collected from pathway and interaction resources:
1. BIRC6+RPS27A complex activates HERC5 [SIGNOR; PMID 34199813]
2. BIRC6+UBA52 complex activates HERC5 [SIGNOR; PMID 34199813]
3. BIRC6+UBB complex activates HERC5 [SIGNOR; PMID 34199813]
4. BIRC6+UBC complex activates HERC5 [SIGNOR; PMID 34199813]
5. RPS27A+UBE2A complex activates HERC5 [SIGNOR; PMID 34199813]
6. RPS27A+UBE2B complex activates HERC5 [SIGNOR; PMID 34199813]
7. RPS27A+UBE2C complex activates HERC5 [SIGNOR; PMID 34199813]
8. RPS27A+UBE2D1 complex activates HERC5 [SIGNOR; PMID 34199813]
9. RPS27A+UBE2D2 complex activates HERC5 [SIGNOR; PMID 34199813]
10. RPS27A+UBE2D3 complex activates HERC5 [SIGNOR; PMID 34199813]
11. RPS27A+UBE2D4 complex activates HERC5 [SIGNOR; PMID 34199813]
12. RPS27A+UBE2E1 complex activates HERC5 [SIGNOR; PMID 34199813]
13. RPS27A+UBE2E2 complex activates HERC5 [SIGNOR; PMID 34199813]
14. RPS27A+UBE2E3 complex activates HERC5 [SIGNOR; PMID 34199813]
15. RPS27A+UBE2G1 complex activates HERC5 [SIGNOR; PMID 34199813]
16. RPS27A+UBE2G2 complex activates HERC5 [SIGNOR; PMID 34199813]
17. RPS27A+UBE2H complex activates HERC5 [SIGNOR; PMID 34199813]
18. RPS27A+UBE2I complex activates HERC5 [SIGNOR; PMID 34199813]
19. RPS27A+UBE2J1 complex activates HERC5 [SIGNOR; PMID 34199813]
20. RPS27A+UBE2J2 complex activates HERC5 [SIGNOR; PMID 34199813]
21. RPS27A+UBE2K complex activates HERC5 [SIGNOR; PMID 34199813]
22. RPS27A+UBE2L3 complex activates HERC5 [SIGNOR; PMID 34199813]
23. RPS27A+UBE2L5 complex activates HERC5 [SIGNOR; PMID 34199813]
24. RPS27A+UBE2L6 complex activates HERC5 [SIGNOR; PMID 34199813]
25. RPS27A+UBE2M complex activates HERC5 [SIGNOR; PMID 34199813]
26. RPS27A+UBE2N complex activates HERC5 [SIGNOR; PMID 34199813]
27. RPS27A+UBE2NL complex activates HERC5 [SIGNOR; PMID 34199813]
28. RPS27A+UBE2Q1 complex activates HERC5 [SIGNOR; PMID 34199813]
29. RPS27A+UBE2Q2 complex activates HERC5 [SIGNOR; PMID 34199813]
30. RPS27A+UBE2R2 complex activates HERC5 [SIGNOR; PMID 34199813]
31. RPS27A+UBE2S complex activates HERC5 [SIGNOR; PMID 34199813]
32. RPS27A+UBE2T complex activates HERC5 [SIGNOR; PMID 34199813]
33. RPS27A+UBE2U complex activates HERC5 [SIGNOR; PMID 34199813]
34. RPS27A+UBE2V1 complex activates HERC5 [SIGNOR; PMID 34199813]
35. RPS27A+UBE2V2 complex activates HERC5 [SIGNOR; PMID 34199813]
36. RPS27A+UBE2W complex activates HERC5 [SIGNOR; PMID 34199813]
37. RPS27A+UBE2Z complex activates HERC5 [SIGNOR; PMID 34199813]
38. UBA52+UBE2A complex activates HERC5 [SIGNOR; PMID 34199813]
39. UBA52+UBE2B complex activates HERC5 [SIGNOR; PMID 34199813]
40. UBA52+UBE2C complex activates HERC5 [SIGNOR; PMID 34199813]
41. UBA52+UBE2D1 complex activates HERC5 [SIGNOR; PMID 34199813]
42. UBA52+UBE2D2 complex activates HERC5 [SIGNOR; PMID 34199813]
43. UBA52+UBE2D3 complex activates HERC5 [SIGNOR; PMID 34199813]
44. UBA52+UBE2D4 complex activates HERC5 [SIGNOR; PMID 34199813]
45. UBA52+UBE2E1 complex activates HERC5 [SIGNOR; PMID 34199813]
46. UBA52+UBE2E2 complex activates HERC5 [SIGNOR; PMID 34199813]
47. UBA52+UBE2E3 complex activates HERC5 [SIGNOR; PMID 34199813]
48. UBA52+UBE2G1 complex activates HERC5 [SIGNOR; PMID 34199813]
49. UBA52+UBE2G2 complex activates HERC5 [SIGNOR; PMID 34199813]
50. UBA52+UBE2H complex activates HERC5 [SIGNOR; PMID 34199813]
51. UBA52+UBE2I complex activates HERC5 [SIGNOR; PMID 34199813]
52. UBA52+UBE2J1 complex activates HERC5 [SIGNOR; PMID 34199813]
53. UBA52+UBE2J2 complex activates HERC5 [SIGNOR; PMID 34199813]
54. UBA52+UBE2K complex activates HERC5 [SIGNOR; PMID 34199813]
55. UBA52+UBE2L3 complex activates HERC5 [SIGNOR; PMID 34199813]
56. UBA52+UBE2L5 complex activates HERC5 [SIGNOR; PMID 34199813]
57. UBA52+UBE2L6 complex activates HERC5 [SIGNOR; PMID 34199813]
58. UBA52+UBE2M complex activates HERC5 [SIGNOR; PMID 34199813]
59. UBA52+UBE2N complex activates HERC5 [SIGNOR; PMID 34199813]
60. UBA52+UBE2NL complex activates HERC5 [SIGNOR; PMID 34199813]
61. UBA52+UBE2Q1 complex activates HERC5 [SIGNOR; PMID 34199813]
62. UBA52+UBE2Q2 complex activates HERC5 [SIGNOR; PMID 34199813]
63. UBA52+UBE2R2 complex activates HERC5 [SIGNOR; PMID 34199813]
64. UBA52+UBE2S complex activates HERC5 [SIGNOR; PMID 34199813]
65. UBA52+UBE2T complex activates HERC5 [SIGNOR; PMID 34199813]
66. UBA52+UBE2U complex activates HERC5 [SIGNOR; PMID 34199813]
67. UBA52+UBE2V1 complex activates HERC5 [SIGNOR; PMID 34199813]
68. UBA52+UBE2V2 complex activates HERC5 [SIGNOR; PMID 34199813]
69. UBA52+UBE2W complex activates HERC5 [SIGNOR; PMID 34199813]
70. UBA52+UBE2Z complex activates HERC5 [SIGNOR; PMID 34199813]
71. UBB+UBE2A complex activates HERC5 [SIGNOR; PMID 34199813]
72. UBB+UBE2B complex activates HERC5 [SIGNOR; PMID 34199813]
73. UBB+UBE2C complex activates HERC5 [SIGNOR; PMID 34199813]
74. UBB+UBE2D1 complex activates HERC5 [SIGNOR; PMID 34199813]
75. UBB+UBE2D2 complex activates HERC5 [SIGNOR; PMID 34199813]
76. UBB+UBE2D3 complex activates HERC5 [SIGNOR; PMID 34199813]
77. UBB+UBE2D4 complex activates HERC5 [SIGNOR; PMID 34199813]
78. UBB+UBE2E1 complex activates HERC5 [SIGNOR; PMID 34199813]
79. UBB+UBE2E2 complex activates HERC5 [SIGNOR; PMID 34199813]
80. UBB+UBE2E3 complex activates HERC5 [SIGNOR; PMID 34199813]
81. UBB+UBE2G1 complex activates HERC5 [SIGNOR; PMID 34199813]
82. UBB+UBE2G2 complex activates HERC5 [SIGNOR; PMID 34199813]
83. UBB+UBE2H complex activates HERC5 [SIGNOR; PMID 34199813]
84. UBB+UBE2I complex activates HERC5 [SIGNOR; PMID 34199813]
85. UBB+UBE2J1 complex activates HERC5 [SIGNOR; PMID 34199813]
86. UBB+UBE2J2 complex activates HERC5 [SIGNOR; PMID 34199813]
87. UBB+UBE2K complex activates HERC5 [SIGNOR; PMID 34199813]
88. UBB+UBE2L3 complex activates HERC5 [SIGNOR; PMID 34199813]
89. UBB+UBE2L5 complex activates HERC5 [SIGNOR; PMID 34199813]
90. UBB+UBE2L6 complex activates HERC5 [SIGNOR; PMID 34199813]
91. UBB+UBE2M complex activates HERC5 [SIGNOR; PMID 34199813]
92. UBB+UBE2N complex activates HERC5 [SIGNOR; PMID 34199813]
93. UBB+UBE2NL complex activates HERC5 [SIGNOR; PMID 34199813]
94. UBB+UBE2Q1 complex activates HERC5 [SIGNOR; PMID 34199813]
95. UBB+UBE2Q2 complex activates HERC5 [SIGNOR; PMID 34199813]
96. UBB+UBE2R2 complex activates HERC5 [SIGNOR; PMID 34199813]
97. UBB+UBE2S complex activates HERC5 [SIGNOR; PMID 34199813]
98. UBB+UBE2T complex activates HERC5 [SIGNOR; PMID 34199813]
99. UBB+UBE2U complex activates HERC5 [SIGNOR; PMID 34199813]
100. UBB+UBE2V1 complex activates HERC5 [SIGNOR; PMID 34199813]
101. UBB+UBE2V2 complex activates HERC5 [SIGNOR; PMID 34199813]
102. UBB+UBE2W complex activates HERC5 [SIGNOR; PMID 34199813]
103. UBB+UBE2Z complex activates HERC5 [SIGNOR; PMID 34199813]
104. UBC+UBE2A complex activates HERC5 [SIGNOR; PMID 34199813]
105. UBC+UBE2B complex activates HERC5 [SIGNOR; PMID 34199813]
106. UBC+UBE2C complex activates HERC5 [SIGNOR; PMID 34199813]
107. UBC+UBE2D1 complex activates HERC5 [SIGNOR; PMID 34199813]
108. UBC+UBE2D2 complex activates HERC5 [SIGNOR; PMID 34199813]
109. UBC+UBE2D3 complex activates HERC5 [SIGNOR; PMID 34199813]
110. UBC+UBE2D4 complex activates HERC5 [SIGNOR; PMID 34199813]
111. UBC+UBE2E1 complex activates HERC5 [SIGNOR; PMID 34199813]
112. UBC+UBE2E2 complex activates HERC5 [SIGNOR; PMID 34199813]
113. UBC+UBE2E3 complex activates HERC5 [SIGNOR; PMID 34199813]
114. UBC+UBE2G1 complex activates HERC5 [SIGNOR; PMID 34199813]
115. UBC+UBE2G2 complex activates HERC5 [SIGNOR; PMID 34199813]
116. UBC+UBE2H complex activates HERC5 [SIGNOR; PMID 34199813]
117. UBC+UBE2I complex activates HERC5 [SIGNOR; PMID 34199813]
118. UBC+UBE2J1 complex activates HERC5 [SIGNOR; PMID 34199813]
119. UBC+UBE2J2 complex activates HERC5 [SIGNOR; PMID 34199813]
120. UBC+UBE2K complex activates HERC5 [SIGNOR; PMID 34199813]
121. UBC+UBE2L3 complex activates HERC5 [SIGNOR; PMID 34199813]
122. UBC+UBE2L5 complex activates HERC5 [SIGNOR; PMID 34199813]
123. UBC+UBE2L6 complex activates HERC5 [SIGNOR; PMID 34199813]
124. UBC+UBE2M complex activates HERC5 [SIGNOR; PMID 34199813]
125. UBC+UBE2N complex activates HERC5 [SIGNOR; PMID 34199813]
126. UBC+UBE2NL complex activates HERC5 [SIGNOR; PMID 34199813]
127. UBC+UBE2Q1 complex activates HERC5 [SIGNOR; PMID 34199813]
128. UBC+UBE2Q2 complex activates HERC5 [SIGNOR; PMID 34199813]
129. UBC+UBE2R2 complex activates HERC5 [SIGNOR; PMID 34199813]
130. UBC+UBE2S complex activates HERC5 [SIGNOR; PMID 34199813]
131. UBC+UBE2T complex activates HERC5 [SIGNOR; PMID 34199813]
132. UBC+UBE2U complex activates HERC5 [SIGNOR; PMID 34199813]
133. UBC+UBE2V1 complex activates HERC5 [SIGNOR; PMID 34199813]
134. UBC+UBE2V2 complex activates HERC5 [SIGNOR; PMID 34199813]
135. UBC+UBE2W complex activates HERC5 [SIGNOR; PMID 34199813]
136. UBC+UBE2Z complex activates HERC5 [SIGNOR; PMID 34199813]
137. MYC (Myc proto-oncogene protein) induces transcription of HERC5 [JASPAR, TFactS, DoRothEA confidence A; PMID 11983916]
138. Binding partners, no direction known: ISG15 [BioGRID, InnateDB; PMID 24693865, 16009940]

Intercellular roles and location: intracellular, transmembrane